Tetramethylthiuram monosulfide Drug Metabolism (SMP0130638, PW132306)

Organism: Homo sapiens
Category: Metabolic

Summary
Tetramethylthiuram monosulfide is a drug that is not metabolized by the human body as determined by current research and biotransformer analysis. Tetramethylthiuram monosulfide passes through the liver and is then excreted from the body mainly through the kidney.

Proteins
Solute carrier organic anion transporter family member 1B1 (SLCO1B1, Q9Y6L6)

Compounds and other labels in the diagram
Liver

References
PMID 29126136, PMID 10358072, PMID 10601278, PMID 10644574